Glucosamine
Bos taurus, Comparative Toxicogenomics Database, MeSH D005944

Glucosamine results in decreased activity of protein:
- NOS3 (PMID 11696579)

Interactions in context:
- [Glucosamine co-treated with Chondroitin Sulfates] results in decreased expression of ADAMTS5 mRNA (PMID 17605605)
- [Glucosamine co-treated with Chondroitin Sulfates] results in decreased expression of MMP3 mRNA (PMID 17605605)
- [Glucosamine co-treated with Chondroitin Sulfates] results in decreased expression of NOS2 protein (PMID 17605605)
- [Glucosamine co-treated with Chondroitin Sulfates] results in decreased expression of PTGES protein (PMID 17605605)
- [Glucosamine co-treated with Chondroitin Sulfates] results in decreased expression of PTGS2 protein (PMID 17605605)
